A KEGG ortholog group

Reactions catalysed:
ATP + 6-(Hydroxymethyl)-7,8-dihydropterin <=> AMP + 6-Hydroxymethyl-7,8-dihydropterin diphosphate (R03503)

Pathways:
Folate biosynthesis (map00790)
Metabolic pathways (map01100)
Biosynthesis of cofactors (map01240)

Modules:
Tetrahydrofolate biosynthesis, GTP => THF (M00126)

Functional classification:
Enzymes > 2. Transferases > 2.7  Transferring phosphorus-containing groups > 2.7.6  Diphosphotransferases > 2.7.6.3  this ortholog

This ortholog is 2-amino-4-hydroxy-6-hydroxymethyldihydropteridine diphosphokinase.
KEGG ortholog K00950
Symbol: folK
EC: 2.7.6.3

Genes in model organisms:
Escherichia coli K-12 MG1655: folK
Bacillus subtilis subsp. subtilis 168: folK
Mycobacterium tuberculosis H37Rv: folK
Pseudomonas aeruginosa PAO1: PA0583, folK
Synechocystis sp. PCC 6803: folK

Cross-references:
COG: COG0801
GO: 0003848

References:
Talarico TL et al. Cloning, sequence analysis, and overexpression of Escherichia coli folK, the gene coding for 7,8-dihydro-6-hydroxymethylpterin-pyrophosphokinase. J Bacteriol 174:5971-7 (1992) PMID:1325970
